MNXR113702: N1-aminopropylagmatine amidinohydrolase

Reaction: urea (MNXM117) + spermidine (MNXM124) = N(1)-(3-aminopropyl)agmatine (MNXM12321) + H2O (WATER)
Mass and charge balanced.
EC numbers: 3.5.3.-; 3.5.3.24 (N(1)-aminopropylagmatine ureohydrolase)

The same reaction in each source database:
- KEGG R10347 (N1-aminopropylagmatine amidinohydrolase): N1-(3-Aminopropyl)agmatine + H2O <=> Spermidine + Urea
- MetaCyc RXN-12515: N1-(3-aminopropyl)agmatine + H2O => spermidine + urea
- Rhea 35827: N(1)-(3-aminopropyl)agmatine + H2O = urea + spermidine
- ModelSEED rxn22961 (N1-aminopropylagmatine ureohydrolase; N1-aminopropylagmatine amidinohydrolase; RXN-12515.c): H2O + N1-aminopropylagmatine = Urea + Spermidine
